pinitol
Mus musculus, Comparative Toxicogenomics Database, MeSH C021730

Interactions in context:
- pinitol inhibits the reaction [Cisplatin results in decreased activity of CAT protein] (PMID 29752894)
- pinitol inhibits the reaction [Cisplatin results in increased expression of IL1B protein] (PMID 29752894)
- pinitol inhibits the reaction [Cisplatin results in increased expression of IL6 protein] (PMID 29752894)
- pinitol inhibits the reaction [Cisplatin results in increased expression of TNF protein] (PMID 29752894)

Effects on cell and tissue processes:
- pinitol inhibits the reaction [Cisplatin affects creatinine metabolic process], in Serum (PMID 29752894)
- pinitol inhibits the reaction [Cisplatin affects creatinine metabolic process], in Urine (PMID 29752894)
- pinitol inhibits the reaction [Cisplatin results in decreased glutathione biosynthetic process], in Kidney (PMID 29752894)
- pinitol inhibits the reaction [Cisplatin results in increased lipid catabolic process], in Kidney (PMID 29752894)
- pinitol inhibits the reaction [Cisplatin results in increased necrotic cell death], in Kidney (PMID 29752894)
- pinitol inhibits the reaction [Cisplatin results in increased nitric oxide biosynthetic process], in Kidney (PMID 29752894)
- pinitol inhibits the reaction [Cisplatin results in decreased superoxide dismutase activity], in Kidney (PMID 29752894)
